EC 1.1.1.1: alcohol dehydrogenase (BRENDA) (part 28 of 39)

Function (continued):
- physiological function (Adh1 is the primary alcohol dehydrogenase responsible for the production of ethanol from the reduction of acetaldehyde in Kluyveromyces marxianus); Kluyveromyces marxianus [Liang 2014]
- physiological function (acetaldehyde-alcohol dehydrogenase (ADHE) is a bifunctional enzyme consisting of two domains of an N-terminal acetaldehyde dehydrogenase (ALDH) and a C-terminal alcohol dehydrogenase (ADH). The N-terminal domain is responsible for the conversion of acetyl-CoA to acetaldehyde and the C-terminal domain is subsequently responsible for the conversion of acetaldehyde to ethanol. The enzyme is important in the cellular alcohol metabolism. The coenzyme A-acylating ADHE from Citrobacter sp. S-77 may play a pivotal role in modulating intracellular acetaldehyde concentration); Citrobacter sp. S-77 [Tsuji 2016b]
- physiological function (acetaldehyde-alcohol dehydrogenase (AdhE) enzymes are a key metabolic enzyme in bacterial physiology and pathogenicity. They convert acetyl-CoA to ethanol via an acetaldehyde intermediate during ethanol fermentation in an anaerobic environment. This two-step reaction is associated to NAD+ regeneration, essential for glycolysis. The biological role of AdhE seems to go beyond alcoholic fermentation. This protein could also be directly or indirectly involved in bacterial pathogenicity); Escherichia coli [Pony 2020]
- physiological function (alcohol dehydrogenase (ADH) catalyzes the reversible conversion of acetaldehyde to ethanol while oxidizing NADH to NAD+. During hypoxia, it ensures the maintenance of the glycolytic flux by recycling NAD+ and controls toxic acetaldehyde produced by the decarboxylation of pyruvate. ADH catalyzes the last step of the ethanol fermentation pathway used by plants to cope with energy deficiency during hypoxic stress); Arabidopsis thaliana [Dumont 2018]
- physiological function (aldehyde/alcohol dehydrogenases (ADHEs) are bifunctional enzymes that commonly produce ethanol from acetyl-CoA with acetaldehyde as intermediate and play a key role in anaerobic redox balance in many fermenting bacteria. ADHEs are also present in photosynthetic unicellular eukaryotes); Chlamydomonas reinhardtii [Van Lis 2017]
- physiological function (deletion of the Aadh1 gene affects growth of the cells with 1-butanol, ethanol and glucose as the carbon source, and a strain which overexpresses the gene metabolizes 1-butanol more rapidly. Aadh1 is a major enzyme for the synthesis of ethanol and the degradation of 1-butanol in Blastobotrys adeninivorans); Blastobotrys adeninivorans [Kasprzak 2016]
- physiological function (deletion of the bifunctional alcohol and aldehyde dehydrogenase gene adhE reduces ethanol production by more than 95%. In the deletion strain, fermentation products shift from ethanol to lactate production and result in lower cell density and longer time to reach maximal cell density. It loses more than 85% of alcohol dehydrogenase activity. Aldehyde dehydrogenase activity does not appear to be affected, although its activity is low in cell extracts. Adding ubiquinone-0 to the aldehyde dehydrogenase assay increases activity in the parent strain but does not increase activity in the adhE deletion strain); Thermoanaerobacterium saccharolyticum [Lo 2015]
- physiological function (deletion of the bifunctional alcohol and aldehyde dehydrogenase gene adhE reduces ethanol production by more than 95%. In the deletion strains, fermentation products shift from ethanol to lactate production and result in lower cell density and longer time to reach maximal cell density. The deletion strain additionally contains a point mutation in the lactate dehydrogenase gene, which appears to deregulate its activation by fructose 1,6-bisphosphate, leading to constitutive activation of lactate dehydrogenase); Acetivibrio thermocellus [Lo 2015]
- physiological function (different fermentation product yields observed in different ethanol-producing thernophiles that employ the phosphoroclastic pathway for pyruvate metabolism are related to the specific activities and the direction of specific oxidoreductases that control electron flow. Thermoanaerobium brockii extracts contain reversible NAD- and NADP-linked alcohol dehydrogenase activities that are not effectively inhibited by low NAD(P) or ethanol); Thermoanaerobacter brockii [Lamed 1980]
- physiological function (in ethanol-tolerant mutant strain, EA, the tolerant phenotype is primarily due to a mutated bifunctional acetaldehyde-CoA/alcohol dehydrogenase gene (adhE), with a complete loss of NADH-dependent activity and concomitant acquisition of NADPH-dependent activity, which likely affects electron flow in the mutant strain. Mutant adhE allele alone confers increased ethanol tolerance); Acetivibrio thermocellus [Brown 2011]
- physiological function (key enzyme in alcohol fermentation); Glycine max [Komatsu 2011]
- physiological function (the enzyme catalyzes both methylglyoxal oxidation to pyruvate as well as its reduction to acetol. ADH1 activity likely shifts between methylglyoxal oxidation and reduction with a marked change in the intracellular redox state during the growth, such as GSH starvation. The enzyme is required for regulation of methylglyoxal content in the cell. Mgd activity is highly induced in GSH-deficient cells); Candida albicans [Kwak 2014]

Expression:
- isoform ADH4 is significantly expressed in stationary phase and in presence of ethanol; Kluyveromyces marxianus [Lertwattanasakul 2007]
- osmotic, cold, or drought stress does not induce expression of Adh2; Glycine max [Komatsu 2011]
- down-regulated (isoform is not expressed at 45°C in glycerol-containing medium and is significantly lower expressed at 45°C than at 30°C in ethanol- and glucose-containing medium); Kluyveromyces marxianus [Lertwattanasakul 2007]
- up-regulated (ADHE is upregulated under oxic conditions. Upregulation is observed in cells exposed to diverse physiological stresses, including zinc deficiency, nitrogen starvation, and inhibition of carbon concentration/fixation capacity. Cells with increased ADHE abundance exhibit better survival under dark anoxia. Zinc deficiency increases ADHE accumulation and fermentative abilities. Lack of RubisCO carboxylase activity or carbonic anhydrase 3, and impaired starch synthesis also induce the enzyme); Chlamydomonas reinhardtii [Van Lis 2017]
- up-regulated (expression is significantly upregulated under high furfural (2-furaldehyde) or 5-(hydroxymethyl)-2-furaldehyde concentrations); Saccharomyces cerevisiae [Wang 2017]
- up-regulated (expression is strongly influenced by the pH of the culture medium. Expression in cells grown on ethanol is higher at pH 6.0 than at pH 3.7); Polytomella sp. Pringsheim 198.80 [Atteia 2003]
- up-regulated (expression of Adh is significantly upregulated in 4-day-old soybean seedlings, in in the root apical meristem, subjected to 2 days of flooding); Glycine max [Komatsu 2011]
- up-regulated (gene expression is largely induced during ethanol fermentation); Kluyveromyces marxianus [Liang 2014]
- up-regulated (isoform ADH3 is significantly expressed in presence of ethanol); Kluyveromyces marxianus [Lertwattanasakul 2007]
- up-regulated (low level increase in Aadh1 gene expression with ethanol, pyruvate or xylose as the carbon source); Blastobotrys adeninivorans [Kasprzak 2016]
- up-regulated (the enzyme activity is highly induced in glutathione GSH-deficient cells); Candida albicans [Kwak 2014]

Localisation:
- detection in the membrane pellet is probably due to cosedimentation of the multimeric enzyme during membrane purification; Entamoeba histolytica [Avila 2002]
- no activity can be localized in the periplasm; Pseudomonas putida [Tasaki 2006]
- the enzyme occurs in an oligomeric form called spirosomes; Escherichia coli [Pony 2020]
- the enzyme protein exhibits an extended N-terminus (about 60 residues), which serves as an intracellular targeting signal; Chlamydomonas reinhardtii [Van Lis 2017]
- chloroplast stroma; Chlamydomonas reinhardtii [Van Lis 2017]
- cytoplasm; Mus musculus, Saccharomyces cerevisiae, Saccharomyces pastorianus, Blastobotrys adeninivorans [Staab 2008, Pal 2009, Devi 2009, Kasprzak 2016, Wang 2017]
- cytoplasm (68% of total activity measured); Pseudomonas putida [Tasaki 2006]
- cytosol; Escherichia coli, Pseudomonas aeruginosa, Klebsiella pneumoniae, Hafnia alvei, Klebsiella oxytoca, Homo sapiens [Nosova 1997, Jelski 2008c, Kollock 2008]
- cytosol (2 isozymes); Acetobacter pasteurianus [Chinnawirotpisan 2003]
- cytosol (enzyme polymer forms rod-like helical particles); Entamoeba histolytica [Avila 2002]
- extracellular; Mus musculus [Fontaine 2002]
- membrane; Citrobacter sp. [Tsuji 2016a]
- membrane (32% of total activity measured); Pseudomonas putida [Tasaki 2006]
- microsome; Rattus norvegicus [Muralidharan 1986]
- mitochondrial matrix; Schizosaccharomyces pombe [Crichton 2007]
- mitochondrion; Rattus norvegicus [Muralidharan 1986]
- mitochondrion (HpADH3); Ogataea angusta [Suwannarangsee 2012]
- mitochondrion (KlDH3 and KlADH4 are genes encoding mitochondrial alcohol dehydrogenase activities located within the mitochondria. Ethanol induces the transcription of KlADH4 and, conversely, represses that of KlADH3); Kluyveromyces lactis [Mazzoni 2006]
- mitochondrion (KmAdh3 possesses an amino-terminal extension as a mitochondrial targeting sequence); Kluyveromyces marxianus [Lertwattanasakul 2007]
- mitochondrion (KmAdh4 possesses an amino-terminal extension as a mitochondrial targeting sequence); Kluyveromyces marxianus [Lertwattanasakul 2007]
- mitochondrion (higher enzyme level in mitochondria from cells grown at pH 6.0 than in mitochondria from cells grown at pH 3.7); Polytomella sp. Pringsheim 198.80 [Atteia 2003]
- nucleus; Mus musculus [Staab 2008]
- plasma membrane; Citrobacter sp. S-77 [Tsuji 2016b]

Source tissue:
- ADH3 is expressed ubiquitously and with relatively little inter-tissue variation in mammals, in contrast to other ADHs; Mus musculus [Staab 2008]
- activity of ADH isoenzymes and ALDH in cervical carcinoma and healthy tissues., overview; Homo sapiens [Orywal 2011]
- no expression of ADH5 in lung, epididymis, uterus, ovary, thymus, adrenal, small intestine, heart, eye, muscle, brain, testis, stomach, spleen, and liver; Rattus norvegicus [Ostberg 2013]
- optimal growth at 78°C; Carboxydothermus hydrogenoformans [Zhou 2013]
- tissue expression profile of fifth instar larvae, overview; Bombyx mori [Wang 2011]
- tissue-specific expression patterns of class I, III, and IV Adh; Mus musculus, Rattus norvegicus [Westerlund 2005]
- adenocarcinoma cell; Homo sapiens [Orywal 2011]
- adrenal gland; Rattus norvegicus [Julia 1987]
- aorta (the activity of the class I ADH isoenzyme is significantly lower in the wall of aortic aneurysm than in healthy aorta); Homo sapiens [Jelski 2009]
- blood (ADH3 plays an important role in systemic ethanol metabolism at higher levels of blood ethanol through activation by cytoplasmic solution hydrophobicity); Mus musculus [Haseba 2006]
- blood serum (among all tested classes of ADH isoenzymes, only class I has higher activity in serum of patients with breast cancer in stage IV. The total ADH activity is not significantly higher in patients with breast cancer than in healthy controls. The changes in activity, especially in class I ADH, appear to be caused by isoenzymes being released from the organ damaged by metastatic disease); Homo sapiens [Jelski 2006]
- blood serum (the total ADH activity is significantly higher (44%) among patients with cancer than healthy ones. The activity of class I ADH isoenzymes is elevated only in the serum of patients with metastatic liver cancer. This increase of activity seems to be caused by the enzyme released from liver cancer cells and primary tumors originating in other organs); Homo sapiens [Jelski 2008b]
- brain; Rattus norvegicus [Julia 1987]
- buccal mucosa (isozyme ADH4); Homo sapiens [Kollock 2008]
- cecum; Oncorhynchus mykiss [Bauermeister 1978]
- cell suspension culture; Arabidopsis thaliana [Dumont 2018]
- cervical cancer cell; Homo sapiens [Orywal 2011]
- coleoptile; Oryza sativa [Shimomura 1983]
- colon (low expression level of ADH5); Rattus norvegicus [Ostberg 2013]
- colorectum (the total alcohol dehydrogenase activity is significantly higher in cancer tissues than in healthy colorectum); Homo sapiens [Jelski 2008c]
- commercial preparation; Equus caballus, Saccharomyces cerevisiae, Thermoanaerobacter brockii, Saccharomyces pastorianus [Fontaine 2002, Miroliaei 2002, Ikegaya 2005, Yoshimoto 2008, Grimaldi 2016, Kondo 2012, Malver 2014, Moosavi-Movahedi 2013, Jadhav 2015, Kamenskikh 2018, Guntupalli 2021]
- commercial preparation (lyophilized); Saccharomyces cerevisiae [Vanni 2002]
- corm (dormant); Crocus sativus [Hadizadeh 2004]
- cornea; Rattus norvegicus [Julia 1987]
- cornea (isozyme ADH4); Homo sapiens [Jelski 2008c]
- culture condition (adhA transcription is induced by ethanol or n-propanol, adhA transcription is subject to glucose catabolite repression. Accordingly, both induction of AdhA activity and ethanol utilization are detected only after depletion of glucose); Corynebacterium glutamicum R [Kotrbova-Kozak 2007]
- culture condition:ethanol-grown cell (at pH 6.0 and pH 3.7); Polytomella sp. Pringsheim 198.80 [Atteia 2003]
- culture condition:ethanol-grown cell (during the biological aging of sherry wines, where Saccharomyces bayanus has to grow on ethanol owing to the absence of glucose, this isoenzyme plays a prominent role by converting the ethanol into acetaldehyde and producing NADH in the process. Overexpression of the gene ADH2 (from Saccharomyces cerevisiae) during alcoholic fermentation has no effect on the proteomic profile or the net production of some metabolites associated with glycolysis and alcoholic fermentation such as ethanol, acetaldehyde, and glycerol. However, it affects indirectly glucose and ammonium uptakes, cell growth, and intracellular redox potential, which lead to an altered metabolome); Saccharomyces cerevisiae [Maestre 2008]
- culture condition:ethanol-grown cell (highest ethanol consumption rate in cultures grown on 0.79% w/v ethanol); Saccharolobus solfataricus [Chong 2007]
- culture condition:ethanol-grown cell (significantly expressed in ethanol medium); Kluyveromyces marxianus [Lertwattanasakul 2007]
- culture condition:glycerol-grown cell (strongly expressed in glycerol medium); Kluyveromyces marxianus [Lertwattanasakul 2007]
- duodenum (low expression level of ADH5); Rattus norvegicus [Ostberg 2013]
- egg; Bombyx mori [Wang 2011]
- embryo; Glycine max, Triticum turgidum [Tihanyi 1989, Langston 1980]
- epidermis; Bombyx mori [Wang 2011]
- epididymis; Rattus norvegicus [Julia 1987]
- esophagus (isozyme ADH4, the total alcohol dehydrogenase activity is significantly higher in cancer tissues than in healthy esophagus); Homo sapiens [Jelski 2008c]
- fat body; Bombyx mori [Wang 2011]
- fruit (peel and flesh, alcohol dehydrogenase is independent of ethylene modulation); Malus domestica [Defilippi 2005]
- fruit (upregulated during ripening, the enzyme plays a specific role in the regulation of aroma biosynthesis in melon fruit); Cucumis melo [Manriquez 2006]
- ganglion; Bombyx mori [Wang 2011]
- heart; Rattus norvegicus [Julia 1987]
- hemocyte; Bombyx mori [Wang 2011]
- hepatocyte; Mus musculus [Fontaine 2002]
- hepatocyte (the activities of total alcohol dehydrogenase, aldehyde dehydrogenase and class I alcohol dehydrogenase isoenzyme between cancer liver tissues and healthy hepatocytes might be a factor in ethanol metabolism disorders which can intensify carcinogenesis); Homo sapiens [Jelski 2008b]
- hepatoma cell; Homo sapiens [Jelski 2008a]
- hindgut; Bombyx mori [Wang 2011]
- intestine; Rattus norvegicus [Julia 1987]
- intestine (class III ADH); Scyliorhinus canicula [Cederlund 2011]
- kernel; Zea mays [Osterman 1993]
- kidney; Rattus norvegicus [Julia 1987]
- kidney (high expression level of ADH5); Rattus norvegicus [Ostberg 2013]
- kidney (isozyme ADH1); Homo sapiens [Jelski 2008c]
- larva; Anastrepha fraterculus, Anastrepha obliqua [Carvalho 2009]
- leaf; Petroselinum crispum, Hordeum vulgare [Liang 1990, Mayne 1985]
- leaf (the changes in the carbon metabolism-associated proteins reflect altered patterns of carbon flux in response to changes in ADH activity in transformed plant leaves); Vitis vinifera [Sauvage 2007]

References:
[Julia 1987] Julia, P.; Farres, J.; Pares, X. Characterization of three isoenzymes of rat alcohol dehydrogenase. Tissue distribution and physical and enzymatic properties (1987), Eur. J. Biochem., 162, 179-189.
[Bauermeister 1978] Bauermeister, A.; Sargent, J. Purification and properties of an alcohol dehydrogenase from the liver and intestinal caecum of rainbow trout (Salmo gairdnerii) (1978), Biochem. Soc. Trans., 6, 222-224.
[Tihanyi 1989] Tihanyi, K.; Talbot, B.; Brzezinski, R.; Thirion, J.P. Purification and characterization of alcohol dehydrogenase from soybean (1989), Phytochemistry, 28, 1335-1338.
[Liang 1990] Liang, Z.Q.; Hayase, F.; Nishimura, T.; Kato, H. Purification and characterization of NAD-dependent alcohol dehydrogenase and NADH-dependent 2-oxoaldehyde reductase from parsley (1990), Agric. Biol. Chem., 54, 1717-1719.
[Langston 1980] Langston, P.J.; Pace, C.N.; Hart, G.E. Wheat alcohol dehydrogenase iszymes. Purification, characterization, and gene expression (1980), Plant Physiol., 65, 518-522.
[Mayne 1985] Mayne, M.G.; Lea, P.J. Properties of three sets of isoenzymes of alcohol dehydrogenase isolated from barley (Hordeum vulgare) (1985), Phytochemistry, 24, 1433-1438.
[Shimomura 1983] Shimomura, S.; Beevers, H. Alcohol dehydrogenase inactivator from rice seedlings. Properties and intracellular location (1983), Plant Physiol., 71, 742-746.
[Osterman 1993] Osterman, J.C.; Chiang, Y.; Markwell, J. Characterization of mutation-induced changes in the maize (Zea mays L.) ADH1-1S1108 alcohol dehydrogenase (1993), Biochem. Genet., 31, 497-506.
[Lamed 1980] Lamed, R.; Zeikus, J.G. Ethanol production by thermophilic bacteria: relationship between fermentation product yields of and catabolic enzyme activities in Clostridium thermocellum and Thermoanaerobium brockii (1980), J. Bacteriol., 144, 569-578.
[Hadizadeh 2004] Hadizadeh, M.; Keyhani, E. Detection and kinetic properties of alcohol dehydrogenase in dormant corm of Crocus sativus L (2004), Acta Hortic., 650, 127-139.
[Chinnawirotpisan 2003] Chinnawirotpisan, P.; Matsushita, K.; Toyama, H.; Adachi, O.; Limtong, S.; Theeragool, G. Purification and characterization of two NAD-dependent alcohol dehydrogenases (ADHs) induced in the quinoprotein ADH-deficient mutant of Acetobacter pasteurianus SKU1108 (2003), Biosci. Biotechnol. Biochem., 67, 958-965.
[Fontaine 2002] Fontaine, F.R.; Dunlop, R.A.; Petersen, D.R.; Burcham, P.C. Oxidative bioactivation of crotyl alcohol to the toxic endogenous aldehyde crotonaldehyde: association of protein carbonylation with toxicity in mouse hepatocytes (2002), Chem. Res. Toxicol., 15, 1051-1058.
[Miroliaei 2002] Miroliaei, M.; Nemat-Gorgani, M. Effect of organic solvents on stability and activity of two related alcohol dehydrogenases: a comparative study (2002), Int. J. Biochem. Cell Biol., 34, 169-175.
[Vanni 2002] Vanni, A.; Anfossi, L.; Pessione, E.; Giovannoli, C. Catalytic and spectroscopic characterisation of a copper-substituted alcohol dehydrogenase from yeast (2002), Int. J. Biol. Macromol., 30, 41-45.
[Avila 2002] Avila, E.E.; Martinez-Alcaraz, E.R.; Barbosa-Sabanero, G.; Rivera-Baron, E.I.; Arias-Negrete, S.; Zazueta-Sandoval, R. Subcellular localization of the NAD+-dependent alcohol dehydrogenase in Entamoeba histolytica trophozoites (2002), J. Parasitol., 88, 217-222.
[Nosova 1997] Nosova, T.; Jousimies-Somer, H.; Kaihovaara, P.; Jokelainen, K.; Heine, R.; Salaspuro, M. Characteristics of alcohol dehydrogenases of certain aerobic bacteria representing human colonic flora (1997), Alcohol. Clin. Exp. Res., 21, 489-494.
[Haseba 2006] Haseba, T.; Duester, G.; Shimizu, A.; Yamamoto, I.; Kameyama, K.; Ohno, Y. In vivo contribution of class III alcohol dehydrogenase (ADH3) to alcohol metabolism through activation by cytoplasmic solution hydrophobicity (2006), Biochim. Biophys. Acta, 1762, 276-283.
[Westerlund 2005] Westerlund, M.; Galter, D.; Carmine, A.; Olson, L. Tissue- and species-specific expression patterns of class I, III, and IV Adh and Aldh 1 mRNAs in rodent embryos (2005), Cell Tissue Res., 322, 227-236.
[Mazzoni 2006] Mazzoni, C.; Iacchini, S.; Serafini, A.; Falcone, C. Characterization of a Kluyveromyces lactis mutant with altered regulation of mitochondrial alcohol dehydrogenases (2006), FEMS Yeast Res., 6, 421-427.
[Defilippi 2005] Defilippi, B.G.; Dandekar, A.M.; Kader, A.A. Relationship of ethylene biosynthesis to volatile production, related enzymes, and precursor availability in apple peel and flesh tissues (2005), J. Agric. Food Chem., 53, 3133-3141.
[Ikegaya 2005] Ikegaya, K. Kinetic analysis about the effects of neutral salts on the thermal stability of yeast alcohol dehydrogenase (2005), J. Biochem., 137, 349-354.
[Jelski 2006] Jelski, W.; Chrostek, L.; Markiewicz, W.; Szmitkowski, M. Activity of alcohol dehydrogenase (ADH) isoenzymes and aldehyde dehydrogenase (ALDH) in the sera of patients with breast cancer (2006), J. Clin. Lab. Anal., 20, 105-108.
[Manriquez 2006] Manriquez, D.; El-Sharkawy, I.; Flores, F.B.; El-Yahyaoui, F.; Regad, F.; Bouzayen, M.; Latche, A.; Pech, J.C. Two highly divergent alcohol dehydrogenases of melon exhibit fruit ripening-specific expression and distinct biochemical characteristics (2006), Plant Mol. Biol., 61, 675-685.
[Tasaki 2006] Tasaki, Y.; Yoshikawa, H.; Tamura, H. Isolation and characterization of an alcohol dehydrogenase gene from the octylphenol polyethoxylate degrader Pseudomonas putida S-5 (2006), Biosci. Biotechnol. Biochem., 70, 1855-1863.
[Chong 2007] Chong, P.K.; Burja, A.M.; Radianingtyas, H.; Fazeli, A.; Wright, P.C. Proteome and transcriptional analysis of ethanol-grown Sulfolobus solfataricus P2 reveals ADH2, a potential alcohol dehydrogenase (2007), J. Proteome Res., 6, 3985-3994.
[Maestre 2008] Maestre, O.; Garcia-Martinez, T.; Peinado, R.A.; Mauricio, J.C. Effects of ADH2 overexpression in Saccharomyces bayanus during alcoholic fermentation (2008), Appl. Environ. Microbiol., 74, 702-707.
[Kotrbova-Kozak 2007] Kotrbova-Kozak, A.; Kotrba, P.; Inui, M.; Sajdok, J.; Yukawa, H. Transcriptionally regulated adhA gene encodes alcohol dehydrogenase required for ethanol and n-propanol utilization in Corynebacterium glutamicum R (2007), Appl. Microbiol. Biotechnol., 76, 1347-1356.
[Crichton 2007] Crichton, P.G.; Affourtit, C.; Moore, A.L. Identification of a mitochondrial alcohol dehydrogenase in Schizosaccharomyces pombe: new insights into energy metabolism (2007), Biochem. J., 401, 459-464.
[Lertwattanasakul 2007] Lertwattanasakul, N.; Sootsuwan, K.; Limtong, S.; Thanonkeo, P.; Yamada, M. Comparison of the gene expression patterns of alcohol dehydrogenase isozymes in the thermotolerant yeast Kluyveromyces marxianus and their physiological functions (2007), Biosci. Biotechnol. Biochem., 71, 1170-1182.
[Yoshimoto 2008] Yoshimoto, M.; Sato, M.; Yoshimoto, N.; Nakao, K. Liposomal encapsulation of yeast alcohol dehydrogenase with cofactor for stabilization of the enzyme structure and activity (2008), Biotechnol. Prog., 24, 576-582.
[Jelski 2008a] Jelski, W.; Zalewski, B.; Szmitkowski, M. The activity of class I, II, III, and IV alcohol dehydrogenase (ADH) isoenzymes and aldehyde dehydrogenase (ALDH) in liver cancer (2008), Digest. Dis. Sci., 53, 2550-2555.
[Sauvage 2007] Sauvage, F.X.; Pradal, M.; Chatelet, P.; Tesniere, C. Proteome changes in leaves from grapevine (Vitis vinifera L.) transformed for alcohol dehydrogenase activity (2007), J. Agric. Food Chem., 55, 2597-2603.
[Jelski 2008b] Jelski, W.; Zalewski, B.; Szmitkowski, M. Alcohol dehydrogenase (ADH) isoenzymes and aldehyde dehydrogenase (ALDH) activity in the sera of patients with liver cancer (2008), J. Clin. Lab. Anal., 22, 204-209.
[Jelski 2008c] Jelski, W.; Szmitkowski, M. Alcohol dehydrogenase (ADH) and aldehyde dehydrogenase (ALDH) in the cancer diseases (2008), Clin. Chim. Acta, 395, 1-5.
[Staab 2008] Staab, C.A.; Hellgren, M.; Hoeoeg, J.O. Medium- and short-chain dehydrogenase/reductase gene and protein families: Dual functions of alcohol dehydrogenase 3: implications with focus on formaldehyde dehydrogenase and S-nitrosoglutathione reductase activities (2008), Cell. Mol. Life Sci., 65, 3950-3960.
[Pal 2009] Pal, S.; Park, D.H.; Plapp, B.V. Activity of yeast alcohol dehydrogenases on benzyl alcohols and benzaldehydes: characterization of ADH1 from Saccharomyces carlsbergensis and transition state analysis (2009), Chem. Biol. Interact., 178, 16-23.
[Jelski 2009] Jelski, W.; Orywal, K.; Panek, B.; Gacko, M.; Mroczko, B.; Szmitkowski, M. The activity of class I, II, III and IV of alcohol dehydrogenase (ADH) isoenzymes and aldehyde dehydrogenase (ALDH) in the wall of abdominal aortic aneurysms (2009), Exp. Mol. Pathol., 87, 59-62.
[Carvalho 2009] Carvalho, E.; Solferini, V.; Matioli, S. Alcohol dehydrogenase activities and ethanol tolerance in Anastrepha (Diptera, Tephritidae) fruit-fly species and their hybrids (2009), Genet. Mol. Biol., 32, 177-185.
[Devi 2009] Devi, P.G.; Chakraborty, P.K.; Dasgupta, D. Inhibition of a Zn(II)-containing enzyme, alcohol dehydrogenase, by anticancer antibiotics, mithramycin and chromomycin A3 (2009), J. Biol. Inorg. Chem., 14, 347-359.
[Kollock 2008] Kollock, R.; Frank, H.; Seidel, A.; Meinl, W.; Glatt, H. Oxidation of alcohols and reduction of aldehydes derived from methyl- and dimethylpyrenes by cDNA-expressed human alcohol dehydrogenases (2008), Toxicology, 245, 65-75.
[Suwannarangsee 2012] Suwannarangsee, S.; Kim, S.; Kim, O.C.; Oh, D.B.; Seo, J.W.; Kim, C.H.; Rhee, S.K.; Kang, H.A.; Chulalaksananukul, W.; Kwon, O. Characterization of alcohol dehydrogenase 3 of the thermotolerant methylotrophic yeast Hansenula polymorpha (2012), Appl. Microbiol. Biotechnol., 96, 697-709.
[Muralidharan 1986] Muralidharan, F.N.; Muralidharan, V.B. Characterization of phytol-phytanate conversion activity in rat liver (1986), Biochim. Biophys. Acta, 883, 54-62.
[Zhou 2013] Zhou, S.; Zhang, S.C.; Lai, D.Y.; Zhang, S.L.; Chen, Z.M. Biocatalytic characterization of a short-chain alcohol dehydrogenase with broad substrate specificity from thermophilic Carboxydothermus hydrogenoformans (2013), Biotechnol. Lett., 35, 359-365.
[Cederlund 2011] Cederlund, E.; Hedlund, J.; Hjelmqvist, L.; Jonsson, A.; Shafqat, J.; Norin, A.; Keung, W.M.; Persson, B.; Joernvall, H. Characterization of new medium-chain alcohol dehydrogenases adds resolution to duplications of the class I/III and the sub-class I genes (2011), Chem. Biol. Interact., 191, 8-13.
[Ostberg 2013] Ostberg, L.J.; Stroemberg, P.; Hedberg, J.J.; Persson, B.; Hoeoeg, J.O. Analysis of mammalian alcohol dehydrogenase 5 (ADH5): Characterisation of rat ADH5 with comparisons to the corresponding human variant (2013), Chem. Biol. Interact., 202, 97-103.
[Orywal 2011] Orywal, K.; Jelski, W.; Zdrodowski, M.; Szmitkowski, M. The activity of class I, II, III and IV alcohol dehydrogenase isoenzymes and aldehyde dehydrogenase in cervical cancer (2011), Clin. Biochem., 44, 1231-1234.
[Wang 2011] Wang, N.; Shi, H.; Yao, Q.; Zhou, Y.; Kang, L.; Chen, H.; Chen, K. Cloning, expression and characterization of alcohol dehydrogenases in the silkworm Bombyx mori (2011), Genet. Mol. Biol., 34, 240-243.
[Komatsu 2011] Komatsu, S.; Deschamps, T.; Thibaut, D.; Hiraga, S.; Kato, M.; Chiba, M.; Hashiguchi, A.; Tougou, M.; Shimamura, S.; Yasue, H. Characterization of a novel flooding stress-responsive alcohol dehydrogenase expressed in soybean roots (2011), Plant Mol. Biol., 77, 309-322.
[Grimaldi 2016] Grimaldi, J.; Collins, C.H.; Belfort, G. Towards cell-free isobutanol production: development of a novel immobilized enzyme system (2016), Biotechnol. Prog., 32, 66-73.
[Liang 2014] Liang, J.J.; Zhang, M.L.; Ding, M.; Mai, Z.M.; Wu, S.X.; Du, Y.; Feng, J.X. Alcohol dehydrogenases from Kluyveromyces marxianus: heterologous expression in Escherichia coli and biochemical characterization (2014), BMC Biotechnol., 14, 45.
[Lo 2015] Lo, J.; Zheng, T.; Hon, S.; Olson, D.G.; Lynd, L.R. The bifunctional alcohol and aldehyde dehydrogenase gene, adhE, is necessary for ethanol production in Clostridium thermocellum and Thermoanaerobacterium saccharolyticum (2015), J. Bacteriol., 197, 1386-1393.
[Kondo 2012] Kondo, T.; Tezuka, H.; Ishii, J.; Matsuda, F.; Ogino, C.; Kondo, A. Genetic engineering to enhance the Ehrlich pathway and alter carbon flux for increased isobutanol production from glucose by Saccharomyces cerevisiae (2012), J. Biotechnol., 159, 32-37.
[Brown 2011] Brown, S.; Guss, A.; Karpinets, T.; Parks, J.; Smolin, N.; Yang, S.; Land, M.; Klingeman, D.; Bhandiwad, A.; Rodriguez Jr., M.; Raman, B.; Shao, X.; Mielenz, J.; Smith, J.; Keller, M.; Lynd, L. Mutant alcohol dehydrogenase leads to improved ethanol tolerance in Clostridium thermocellum (2011), Proc. Natl. Acad. Sci. USA, 108, 13752-13757.
[Malver 2014] Malver, O.; Sebastian, M.J.; Oppenheimer, N.J. Alteration in substrate specificity of horse liver alcohol dehydrogenase by an acyclic nicotinamide analog of NAD(+) (2014), DNA Repair, 23, 95-100.
[Kasprzak 2016] Kasprzak, J.; Rauter, M.; Riechen, J.; Worch, S.; Baronian, K.; Bode, R.; Schauer, F.; Kunze, G. Characterization of an Arxula adeninivorans alcohol dehydrogenase involved in the metabolism of ethanol and 1-butanol (2016), FEMS Yeast Res., 16, pii: fow018.
[Moosavi-Movahedi 2013] Moosavi-Movahedi, F.; Saboury, A.A.; Alijanvand, H.H.; Bohlooli, M.; Salami, M.; Moosavi-Movahedi, A.A. Thermal inactivation and conformational lock studies on horse liver alcohol dehydrogenase: structural mechanism (2013), Int. J. Biol. Macromol., 58, 66-72.
[Jadhav 2015] Jadhav, S.B.; Bankar, S.B.; Granstroem, T.; Ojamo, H.; Singhal, R.S.; Survase, S.A. Interaction of carbohydrates with alcohol dehydrogenase: Effect on enzyme activity (2015), J. Biosci. Bioeng., 120, 252-256.
[Tsuji 2016a] Tsuji, K.; Yoon, K.S.; Ogo, S. Biochemical characterization of a bifunctional acetaldehyde-alcohol dehydrogenase purified from a facultative anaerobic bacterium Citrobacter sp. S-77 (2016), J. Biosci. Bioeng., 121, 253-258.
[Atteia 2003] Atteia, A.; van Lis, R.; Mendoza-Hernández, G.; Henze, K.; Martin, W.; Riveros-Rosas, H.; González-Halphen, D. Bifunctional aldehyde/alcohol dehydrogenase (ADHE) in chlorophyte algal mitochondria (2003), Plant Mol. Biol., 53, 175-188.
[Wang 2017] Wang, H.; Xiao, D.; Zhou, C.; Wang, L.; Wu, L.; Lu, Y.; Xiang, Q.; Zhao, K.; Li, X.; Ma, M. YLL056C from Saccharomyces cerevisiae encodes a novel protein with aldehyde reductase activity (2017), Appl. Microbiol. Biotechnol., 101, 4507-4520.
[Kwak 2014] Kwak, M.K.; Ku, M.; Kang, S.O. NAD+-linked alcohol dehydrogenase 1 regulates methylglyoxal concentration in Candida albicans (2014), FEBS Lett., 588, 1144-1153 .
[Tsuji 2016b] Tsuji, K.; Yoon, K.S.; Ogo, S. Biochemical characterization of a bifunctional acetaldehyde-alcohol dehydrogenase purified from a facultative anaerobic bacterium Citrobacter sp. S-77 (2016), J. Biosci. Bioeng., 121, 253-258 .
[Kamenskikh 2018] Kamenskikh, K.; Vekshin, N. Reactions of NADH oxidation by tetrazolium and ubiquinone catalyzed by yeast alcohol dehydrogenase (2018), Appl. Biochem. Microbiol., 54, 316-319 .
[Guntupalli 2021] Guntupalli, S.R.; Li, Z.; Chang, L.; Plapp, B.V.; Subramanian, R. Cryo-electron microscopy structures of yeast alcohol dehydrogenase (2021), Biochemistry, 60, 663-677 .
[Dumont 2018] Dumont, S.; Bykova, N.V.; Khaou, A.; Besserour, Y.; Dorval, M.; Rivoal, J. Arabidopsis thaliana alcohol dehydrogenase is differently affected by several redox modifications (2018), PLoS ONE, 13, e0204530 .
[Van Lis 2017] Van Lis, R.; Popek, M.; Coute, Y.; Kosta, A.; Drapier, D.; Nitschke, W.; Atteia, A. Concerted up-regulation of aldehyde/alcohol dehydrogenase (ADHE) and starch in Chlamydomonas reinhardtii increases survival under dark anoxia (2017), J. Biol. Chem., 292, 2395-2410 .
[Pony 2020] Pony, P.; Rapisarda, C.; Terradot, L.; Marza, E.; Fronzes, R. Filamentation of the bacterial bi-functional alcohol/aldehyde dehydrogenase AdhE is essential for substrate channeling and enzymatic regulation (2020), Nat. Commun., 11, 1426 .